MNXR202280: reaction in the MetaNetX namespace

Reaction: AH2 (MNXM1105763) + (9Z,12Z)-octadecadienoate (MNXM1108069) + O2 (MNXM735438) = A (MNXM35) + (13S)-hydroxy-(9Z,11E)-octadecadienoate (MNXM730620) + H2O (WATER)
Not balanced or not checked.
Compounds:
- AH2 (MNXM1105763; chebi:17499), H4*, charge 0, SMILES [H][*]([H])([H])[H]
- (9Z,12Z)-octadecadienoate (MNXM1108069; chebi:30245), C18H31O2, charge -1, SMILES CCCCC/C=C\C/C=C\CCCCCCCC(=O)[O-]
- O2 (MNXM735438; chebi:15379), O2, charge 0, SMILES O=O
- A (MNXM35; chebi:13193), H4*, charge 0, SMILES [H][*]([H])([H])[H]
- (13S)-hydroxy-(9Z,11E)-octadecadienoate (MNXM730620; chebi:90850), C18H31O3, charge -1, SMILES CCCCC[C@H](O)/C=C/C=C\CCCCCCCC(=O)[O-]
- H2O (WATER; mnx:WATER), H2O, charge 0, SMILES [H]O[H]

The same reaction in each source database:
- Rhea 75451: (9Z,12Z)-octadecadienoate + AH2 + O2 = (13S)-hydroxy-(9Z,11E)-octadecadienoate + A + H2O
